beta-Alanine metabolism in an organism that the file does not name
Subsystem of OptFlux repository model iCyj826, a genome-scale metabolic model of an organism that the file does not name. It holds 2 reactions and 2 genes.
The model file names no subsystems; reactions are grouped by the subsystem or pathway that their identifiers have in BiGG, VMH, KEGG or MetaCyc, so a group may be only a fragment of its pathway.

reaction | equation | compartment | EC | gene rule | PMID
rxn00346: L-Aspartate 1-carboxy-lyase | L-Aspartate + H+ → CO2 + beta-Alanine | cytosol | 4.1.1.11 | Cyan7822_1860 | -
rxn01791: (R)-Pantoate:beta-alanine ligase (AMP-forming) | ATP + beta-Alanine + Pantoate → H+ + PPi + AMP + PAN | cytosol | 6.3.2.1 | Cyan7822_5599 | -

Genes: Cyan7822_1860, Cyan7822_5599